Organism: Mesocricetus auratus (Golden hamster)

Member: Elongation factor Tu, mitochondrial, gene TUFM, UniProt P86251, EC 3.6.5.3
  GTP + H2O => GDP + phosphate + H(+) [RHEA:19669]
  Location: Mitochondrion matrix
  Evidence for the pathway: by similarity

Pathway: polypeptide chain elongation (protein biosynthesis) in Mesocricetus auratus (Golden hamster).
